Regulon: SmoR regulon
Species: Sinorhizobium meliloti 1021
Database: RegPrecise 3
Biological process: Sorbitol utilization; Mannitol utilization
Effector: Mannitol; Sorbitol
Regulator family: LacI
Regulator locus tag: SMb21372
Regulog: SmoR - Rhizobiales
Regulator type: Transcription factor
Size: 6 genes in 1 operons
Method: comparative genomics reconstruction; positions are relative to the first gene's start codon

Regulated operons:
Operon SMb21377-SMb21376-SMb21375-fruK-agaZ-smoR
  Site: AAATTGACGCGCGGTAAGTT at -114 (score 5.5)
  SMb21377: Ribose/xylose/arabinose/galactoside ABC-type transport systems, substrate-binding component
  SMb21376: Putative ribose/galactose/methyl galactoside import ATP-binding protein 1 (EC 3.6.3.17)
  SMb21375: Ribose/xylose/arabinose/galactoside ABC-type transport systems, permease components
  fruK (SMb21374): Fructokinase (EC 2.7.1.4)
  agaZ (SMb21373): Tagatose 6-phosphate kinase
  smoR (SMb21372): Transcriptional regulator for sorbitol and mannitol utilization, LacI family
